C5AR2 (complement C5a receptor 2)
Homo sapiens, PhosphoSitePlus regulatory sites

Protein type: GPCR, family 1; Membrane protein, integral; Membrane protein, multi-pass; Receptor, GPCR
UniProt: Q9P296

Modified sites with a known effect (1):
- S323 phosphorylation: GQDESVDsKKSTSHD | function: activity, induced; receptor internalization, altered; intracellular localization | PMID 19615750
